EC 2.7.8.22: 1-alkenyl-2-acylglycerol choline phosphotransferase

Class: Transferases (EC 2.-.-.-) > Transferring phosphorus-containing groups (EC 2.7.-.-) > Transferases for other substituted phosphate groups (EC 2.7.8.-)
Reaction catalysed:
- a 1-O-(1Z-alkenyl)-2-acyl-sn-glycerol + CDP-choline = a 1-O-(1Z-alkenyl)-2-acyl-sn-glycero-3-phosphocholine + CMP + H(+)
Rhea reactions: a 1-O-(1Z-alkenyl)-2-acyl-sn-glycerol + CDP-choline = a 1-O-(1Z-alkenyl)-2-acyl-sn-glycero-3-phosphocholine + CMP + H(+) (RHEA:36227)
Cofactors recorded on its proteins: Mg(2+) (6), Mn(2+) (6)
Pathways recorded on its proteins:
- Phospholipid metabolism; phosphatidylethanolamine biosynthesis; phosphatidylethanolamine from ethanolamine (6)
- Phospholipid metabolism; phosphatidylcholine biosynthesis; phosphatidylcholine from phosphocholine (6)

Swiss-Prot proteins (6 in 6 organisms):
- Gallus gallus (Chicken): CEPT1 (Q5ZKD1)
- Homo sapiens (Human): CEPT1 (Q9Y6K0)
- Mus musculus (Mouse): Cept1 (Q8BGS7)
- Rattus norvegicus (Rat): Cept1 (Q6AXM5)
- Xenopus laevis (African clawed frog): cept1 (Q7ZYQ3)
- Xenopus tropicalis (Western clawed frog) (Silurana tropicalis): cept1 (Q28H54)
